OptFlux repository model iCM925: Pantothenate and CoA biosynthesis /// Pyrimidine metabolism /// beta-Alanine metabolism
Organism: an organism that the file does not name
2 reactions and 3 genes.

reaction | equation | compartment | EC | gene rule | PMID
Dihydropyrimidinase (5,6-dihydrouracil) | 56dura + h2o <-> cala + h | cytoplasm | 3.5.2.2 | Cbei_1942 or Cbei_1970 | -
B-ureidopropionase | cala + 2 h + h2o <-> ala-B + co2 + nh4 | cytoplasm | 3.5.1.6 | Cbei_1944 | -

Genes: Cbei_1942, Cbei_1970, Cbei_1944